GLRXP3 (Homo sapiens): relations recorded in Comparative Toxicogenomics Database
Gene-to-gene relations here were derived automatically, often by joining two papers through a shared chemical. They need not mean that one gene acts on the other.

GLRXP3 has its expression controlled by INS [PMID 28628672].
GLRXP3 is affected by 2,3,7,8-tetrachlorodibenzodioxine [PMID 26238291]; 3-isobutyl-1-methyl-7H-xanthine [PMID 28628672]; benzo[a]pyrene [PMID 26238291]; bisphenol A [PMID 28628672]; dexamethasone [PMID 28628672]; indometacin [PMID 28628672].